LOH12CR2 (Homo sapiens): relations recorded in Comparative Toxicogenomics Database
This database curates links between chemicals and genes. Its gene-to-gene pairs are inferred by rule, often only because both genes are linked to the same chemical, so the cited papers may not show a direct effect.

LOH12CR2 has its expression controlled by INS [PMID 28628672].
LOH12CR2 is affected by 17beta-estradiol [PMID 22574217]; 3-isobutyl-1-methyl-7H-xanthine [PMID 28628672]; benzo[a]pyrene [PMID 27901495]; bisphenol A [PMID 28628672]; dexamethasone [PMID 28628672]; indometacin [PMID 28628672]; sunitinib [PMID 31533062]; trichostatin A [PMID 24935251].